Rhodopsin (gene RHO, UniProt P08100, HMDBP02100, locus 3q21-q24); also called Opsin-2

Organism: Homo sapiens
Type: enzyme
Location: Membrane; Multi-pass membrane protein
General function: Involved in G-protein coupled receptor protein signaling pathway
Specific function: Photoreceptor required for image-forming vision at low light intensity. Required for photoreceptor cell viability after birth. Light-induced isomerization of 11-cis to all-trans retinal triggers a conformational change leading to G-protein activation and release of all-trans retinal
Domains: 7tm_1 (PF00001), Rhodopsin_N (PF10413)

Associated metabolites
Trifluoroacetic acid (PMID 10913255, 11157886); N-Acetyl-L-methionine (PMID 10592235); D-Mannose (PMID 17139284, 17016423, 10592235); Palmitaldehyde (PMID 17139284, 17016423, 10592235)

Gene Ontology
Component: integral to membrane; intrinsic to membrane; cell part; membrane part
Process: phototransduction; visual perception; sensory perception of light stimulus; sensory perception; neurological system process; system process; multicellular organismal process; g-protein coupled receptor protein signaling pathway; cell surface receptor linked signaling pathway; signaling pathway; signaling; signal transduction; regulation of cellular process; regulation of biological process; biological regulation

References
PMID 15489334, PMID 17974005, PMID 6589631, PMID 8566799, PMID 8401533, PMID 2239971, PMID 2137202, PMID 2215617, PMID 1985460, PMID 1897520, PMID 1840561, PMID 1862076, PMID 1833777, PMID 1302614, PMID 1391967, PMID 8317502, PMID 8353500, PMID 8358437, PMID 8088850, PMID 8076945, PMID 7981701, PMID 7987326, PMID 7987331, PMID 8081400, PMID 8045708, PMID 7987385, PMID 7633434, PMID 7846071, PMID 8554077, PMID 9452035, PMID 9888392, PMID 19934218, PMID 19960070